Reaction: H2O + Phosphatidylinositol <-> Diacylglycerol + 1D-myo-Inositol 1-phosphate (SABIO-RK)
MetaNetX Reaction: MNXR131194

Homo sapiens: phosphoinositide phospholipase C (EC 3.1.4.11).
  - H2O + Phosphatidylinositol => 1D-myo-Inositol 1-phosphate + Diacylglycerol; pH 7.8, 37 °C; Km(Phosphatidylinositol) 1.5e-06 M
Homo sapiens: phosphoinositide phospholipase C (EC 3.1.4.11). Source: Purification and properties of membrane and cytosolic phosphatidylinositol-specific phospholipases C from human spleen (PMID 1646808).
  - H2O + Phosphatidylinositol => 1D-myo-Inositol 1-phosphate + Diacylglycerol; tissue spleen; pH 7.8, 37 °C; Km(Phosphatidylinositol) 5e-06 M